Data on one enzyme class from the literature (BRENDA) (part 2 of 4)
Reaction: an L-amino acid = a D-amino acid

Substrates and products (continued):
- L-Norleucine -> D-Norleucine (45% of the activity relative to L-Lys); Pseudomonas putida [Lim 1993]
- L-Norleucine <=> D-Norleucine (1.2% activity compared to L-homoserine); Escherichia coli, Escherichia coli K-12 / MG1655 [Miyamoto 2017]
- L-Norleucine <=> D-Norleucine (5.6% activity compared to LL-diaminopimelate); Bacillus subtilis, Bacillus subtilis 168 [Miyamoto 2017]
- L-Norvaline -> D-Norvaline; Pseudomonas putida [Soda 1969]
- L-Norvaline <=> D-Norvaline (3.6% activity compared to LL-diaminopimelate); Bacillus subtilis, Bacillus subtilis 168 [Miyamoto 2017]
- L-Norvaline <=> D-Norvaline (5.8% activity compared to L-homoserine); Escherichia coli, Escherichia coli K-12 / MG1655 [Miyamoto 2017]
- L-Orn -> D-Orn; Aeromonas caviae [Inagaki 1984]
- L-Orn -> D-Orn (79% of the activity relative to L-Lys); Aeromonas caviae [Inagaki 1987]
- L-Orn -> D-Orn (80% of the activity relative to L-Lys); Pseudomonas putida [Lim 1993]
- L-Ornithine <=> D-Ornithine (86.2% activity compared to LL-diaminopimelate); Bacillus subtilis, Bacillus subtilis 168 [Miyamoto 2017]
- L-Phe <=> D-Phe; Pyrococcus horikoshii [Kawakami 2017]
- L-phenylalanine <=> D-phenylalanine; Pyrococcus horikoshii [Kawakami 2015, Kawakami 2017]
- L-phenylalanine <=> D-phenylalanine (0.6% activity compared to L-homoserine); Escherichia coli [Miyamoto 2017]
- L-phenylalanine <=> D-phenylalanine (21.9% activity compared to LL-diaminopimelate); Bacillus subtilis [Miyamoto 2017]
- L-phenylalanine amide <=> D-phenylalanine amide; Glutamicibacter nicotianae, Achromobacter obae, Sinorhizobium medicae, Sinorhizobium meliloti, Janibacter sp. HTCC2649, Mesorhizobium opportunistum, Mycolicibacterium vanbaalenii, Brucella anthropi, Citreicella sp. SE45 [Payoungkiattikun 2015]
- L-phenylglycine amide <=> D-phenylglycine amide; Glutamicibacter nicotianae, Achromobacter obae, Sinorhizobium medicae, Sinorhizobium meliloti, Janibacter sp. HTCC2649, Mesorhizobium opportunistum, Mycolicibacterium vanbaalenii, Brucella anthropi, Citreicella sp. SE45 [Payoungkiattikun 2015]
- L-Selenohomocysteine -> D-Selenohomocysteine (27% of the activity relative to L-Lys); Aeromonas caviae [Inagaki 1987]
- L-Ser -> D-Ser (10% of the activity relative to L-Lys); Pseudomonas putida [Lim 1993]
- L-Ser -> D-Ser (8.7% of the activity relative to D-Lys); Pseudomonas putida [Soda 1971]
- L-Ser -> D-Ser (D-Ser, 31% of the activity relative to D-Gln); Pseudomonas putida [Asano 1988]
- L-serine -> D-serine (similar substrate affinity for both L-serine and D-serine); Aplysia californica [Wang 2011]
- L-serine -> pyruvate + NH3 (alpha,beta-elimination reaction); Mus musculus [Foltyn 2005]
- L-serine <=> D-serine; Mus musculus, Homo sapiens, Pyrococcus horikoshii, Latilactobacillus sakei [Strisovsky 2005, Strisovsky 2003, Neidle 2002, Nagayoshi 2005, Kawakami 2017, Kato 2018]
- L-serine <=> D-serine (1.5% activity compared to L-homoserine); Escherichia coli [Miyamoto 2017]
- L-serine <=> D-serine (19.1% activity compared to LL-diaminopimelate); Bacillus subtilis [Miyamoto 2017]
- L-serine <=> D-serine (racemization reaction); Mus musculus [Foltyn 2005]
- L-serine amide <=> D-serine amide; Glutamicibacter nicotianae, Achromobacter obae, Sinorhizobium medicae, Sinorhizobium meliloti, Janibacter sp. HTCC2649, Mesorhizobium opportunistum, Brucella anthropi, Citreicella sp. SE45 [Payoungkiattikun 2015]
- L-Thr -> L-Thr (3% of the activity relative to L-Lys); Pseudomonas putida [Lim 1993]
- L-Thr -> L-Thr (no activity); Pseudomonas putida [Asano 1988]
- L-threonine -> 2-oxobutyrate + NH3 (alpha,beta-elimination reaction); Mus musculus [Foltyn 2005]
- L-threonine <=> D-threonine; Pyrococcus horikoshii, Latilactobacillus sakei [Kawakami 2017, Kato 2018]
- L-Trp <=> D-Trp; Pseudomonas putida, Pyrococcus horikoshii [Kino 2007, Kawakami 2017]
- L-tryptophan <=> D-tryptophan; Pyrococcus horikoshii, Latilactobacillus sakei [Kawakami 2017, Kato 2018]
- L-Tyr <=> D-Tyr; Pyrococcus horikoshii [Kawakami 2017]
- L-tyrosine <=> D-tyrosine; Pyrococcus horikoshii [Kawakami 2017]
- L-tyrosine <=> D-tyrosine (22.8% activity compared to LL-diaminopimelate); Bacillus subtilis [Miyamoto 2017]
- L-tyrosine amide <=> D-tyrosine amide; Glutamicibacter nicotianae, Sinorhizobium medicae, Mesorhizobium opportunistum, Sinorhizobium meliloti, Brucella anthropi [Payoungkiattikun 2015]
- L-Val <=> D-Val; Pyrococcus horikoshii [Kawakami 2017]
- L-valine <=> D-valine; Pyrococcus horikoshii, Latilactobacillus sakei [Kawakami 2015, Kawakami 2017, Kato 2018]
- L-valine <=> D-valine (6.2% activity compared to L-homoserine); Escherichia coli [Miyamoto 2017]
- L-valine amide <=> D-valine amide; Glutamicibacter nicotianae, Achromobacter obae, Sinorhizobium medicae, Sinorhizobium meliloti, Janibacter sp. HTCC2649, Mesorhizobium opportunistum, Mycolicibacterium vanbaalenii, Brucella anthropi, Citreicella sp. SE45 [Payoungkiattikun 2015]
- LL-diaminopimelate <=> meso-diaminopimelate (0.7% activity compared to L-homoserine); Escherichia coli [Miyamoto 2017]
- LL-diaminopimelate <=> meso-diaminopimelate (best substrate); Bacillus subtilis [Miyamoto 2017]
- N-acetyl-D-alanine <=> N-acetyl-L-alanine; Geobacillus kaustophilus [Pozo-Dengra 2009b]
- N-acetyl-D-asparagine <=> N-acetyl-L-asparagine; Geobacillus kaustophilus [Pozo-Dengra 2009b]
- N-acetyl-D-methionine <=> N-acetyl-L-methionine; Geobacillus kaustophilus [Pozo-Dengra 2009b]
- N-acetyl-D-phenylalanine <=> N-acetyl-L-phenylalanine; Geobacillus kaustophilus [Pozo-Dengra 2009b]
- N-acetyl-D-tryptophan <=> N-acetyl-L-tryptophan; Geobacillus kaustophilus [Pozo-Dengra 2009b]
- N-carbamoyl-L-methionine <=> N-carbamoyl-D-methionine; Geobacillus kaustophilus [Pozo-Dengra 2009b]
- N-succinyl-L-alanine <=> N-succinyl-D-alanine; Geobacillus kaustophilus [Pozo-Dengra 2009b]
- N-succinyl-L-Arg <=> N-succinyl-D-Arg; Geobacillus kaustophilus [Sakai 2006]
- N-succinyl-L-Asn <=> N-succinyl-D-Asn; Geobacillus kaustophilus [Sakai 2006]
- N-succinyl-L-Asp <=> N-succinyl-D-Asp; Geobacillus kaustophilus [Sakai 2006]
- N-succinyl-L-Gln <=> N-succinyl-D-Gln; Geobacillus kaustophilus [Sakai 2006]
- N-succinyl-L-Glu <=> N-succinyl-D-Glu; Geobacillus kaustophilus [Sakai 2006]
- N-succinyl-L-His <=> N-succinyl-D-His; Geobacillus kaustophilus [Sakai 2006]
- N-succinyl-L-Ile <=> N-succinyl-D-Ile; Geobacillus kaustophilus [Sakai 2006]
- N-succinyl-L-Leu <=> N-succinyl-D-Leu; Geobacillus kaustophilus [Sakai 2006]
- N-succinyl-L-Lys <=> N-succinyl-D-Lys; Geobacillus kaustophilus [Sakai 2006]
- N-succinyl-L-Met <=> N-succinyl-D-Met; Geobacillus kaustophilus [Sakai 2006]
- N-succinyl-L-phenylalanine -> N-succinyl-D-phenylalanine; Geobacillus kaustophilus [Sakai 2006]
- N-succinyl-L-phenylalanine <=> N-succinyl-D-phenylalanine; Geobacillus kaustophilus [Pozo-Dengra 2009b]
- N-succinyl-L-Ser <=> N-succinyl-D-Ser; Geobacillus kaustophilus [Sakai 2006]
- N-succinyl-L-Trp <=> N-succinyl-D-Trp; Geobacillus kaustophilus [Sakai 2006]
- N-succinyl-L-Tyr <=> N-succinyl-D-Tyr; Geobacillus kaustophilus [Sakai 2006]
- N-succinyl-L-Val <=> N-succinyl-D-Val; Geobacillus kaustophilus [Sakai 2006]
- N6-Acetyl-L-Lys -> N6-Acetyl-D-Lys (37% of the activity relative to L-Lys); Aeromonas caviae [Inagaki 1987]
- N6-Acetyl-L-Lys -> N6-Acetyl-D-Lys (80% of the activity relative to L-Lys); Pseudomonas putida [Lim 1993]
- S-Methyl-L-Cys -> S-Methyl-D-Cys (3% of the activity relative to L-Lys); Pseudomonas putida [Lim 1993]
- S-Methyl-L-Cys -> S-Methyl-D-Cys (43% of the activity relative to L-Lys); Aeromonas caviae [Inagaki 1987]

Cofactors:
- pyridoxal 5'-phosphate is not required by the enzyme; Escherichia coli, Bacillus subtilis [Miyamoto 2017]
- pyridoxal 5'-phosphate; Pseudomonas taetrolens, Pseudomonas putida, Latilactobacillus sakei [Matsui 2009, Würges 2009, Kato 2018, Kuan 2018]
- pyridoxal 5'-phosphate (Km: 0.0026 mM); Aeromonas caviae [Inagaki 1987, Inagaki 1984]
- pyridoxal 5'-phosphate (Km: 0.2 mM); Pseudomonas putida [Soda 1971]
- pyridoxal 5'-phosphate (PLP, the enzyme is a fold-type I PLP-dependent enzyme); Achromobacter obae [Payoungkiattikun 2015]
- pyridoxal 5'-phosphate (activity is dependent on. In the absence of pyridoxal 5'-phosphate (about 10%) the activity of the purified recombinant enzyme is still remaining and is fully restored by the addition of pyridoxal 5'-phosphate); Pyrococcus horikoshii [Kawakami 2015]
- pyridoxal 5'-phosphate (contains 1 mol of pyridoxal 5'-phosphate per mol of subunit); Pseudomonas putida [Lim 1993]
- pyridoxal 5'-phosphate (dependent on); Pseudomonas putida, Aplysia californica, Pyrococcus horikoshii [Lim 1988, Wang 2011, Kawakami 2015, Kawakami 2017]
- pyridoxal 5'-phosphate (holoenzyme contains 2 mol of pyridoxal 5'-phosphate per mol of enzyme); Pseudomonas putida, Aeromonas caviae [Soda 1971, Inagaki 1987, Lim 1993, Inagaki 1984, Adams 1972]
- pyridoxal 5'-phosphate (pyridoxal phosphate enzyme); Pseudomonas putida [Shen 1983, Lim 1988, Adams 1972]
- pyridoxal 5'-phosphate (required); Lacticaseibacillus paracasei [Wang 2016]
- pyridoxal 5'-phosphate (required for maximal activity); Pseudomonas putida, Aeromonas caviae [Soda 1969, Inagaki 1987]

Metals and ions:
- Ca2+; Mus musculus [Strisovsky 2003]
- Ca2+ (may partially replace Mg2+); Mus musculus [Neidle 2002]
- Co2+ (enhances activity, highest activity with Co2+); Geobacillus kaustophilus [Pozo-Dengra 2009b]
- Co2+ (enzyme requires a divalent cation for activity. Maximal enzymatic activity with Co2+); Geobacillus kaustophilus [Pozo-Dengra 2009a]
- Mg2+ (MgCl2 alone (2 mM) has only a small effect on enzyme racemase activity, but when Mg2+ and ATP are present, the enzyme shows the largest activity for the D-Asp and D-Ser conversions); Aplysia californica [Wang 2011]
- Mg2+ (required by both isoforms A and B); Mus musculus [Neidle 2002]
- Mg2+ (required, both activities); Mus musculus [Strisovsky 2003]
- Mn2+; Mus musculus [Strisovsky 2003]
- Mn2+ (assay with 0.1 mM MnCl2); Geobacillus kaustophilus [Sakai 2006]
- Mn2+ (enhances activity); Geobacillus kaustophilus [Pozo-Dengra 2009b]
- Mn2+ (may partially replace Mg2+); Mus musculus [Neidle 2002]
- Ni2+ (enhances activity); Geobacillus kaustophilus [Pozo-Dengra 2009b]

Activators (+):
- ATP; Mus musculus [Foltyn 2005]
- ATP (ATP alone (4 mM) significantly increases enzyme activity, but when the combination of ATP and Mg2+ is present, the enzyme shows the largest activity for the D-Asp and D-Ser conversions); Aplysia californica [Wang 2011]

Inhibitors (-):
- 3-chloroalanine (inactivator binds to the same Lys residue which binds pyridoxyl 5'-phosphate); Pseudomonas putida [Roise 1984]
- 3-Fluoroalanine (inactivator binds to the same Lys residue which binds pyridoxyl 5'-phosphate); Pseudomonas putida [Roise 1984]
- 8-hydroxy-5-quinolinesulfonic acid; Geobacillus kaustophilus [Pozo-Dengra 2009b]
- aminooxyacetic acid (complete inhibition at 0.002 mM); Aplysia californica [Wang 2011]
- ATP (inhibitory to L-serine O-sulfate dehydration reaction, activating for racemization reraction); Mus musculus [Neidle 2002]
- beta-mercaptoethanol; Geobacillus kaustophilus [Pozo-Dengra 2009b]
- Co2+ (inhibition of both activities); Mus musculus [Strisovsky 2003]
- Cu2+ (inhibition of both activities); Mus musculus [Strisovsky 2003]
- D-cycloserine; Pseudomonas putida [Soda 1971, Asano 1988]
- D-penicillamine; Pseudomonas putida [Asano 1988]
- dithiothreitol; Geobacillus kaustophilus [Pozo-Dengra 2009b]
- EDTA (inhibition of both activities); Mus musculus [Strisovsky 2003]
- Fe2+ (slight inhibition of both activities); Mus musculus [Strisovsky 2003]
- hydroxylamine; Pseudomonas putida, Aeromonas caviae [Soda 1971, Inagaki 1987, Asano 1988]
- hydroxylamine (1 mM, completely blocks activity); Pyrococcus horikoshii [Kawakami 2015]
- Ni2+ (slight inhibition of both activities); Mus musculus [Strisovsky 2003]
- NiCl2; Pseudomonas putida [Asano 1988]
- O-acetylserine (inactivator binds to the same Lys residue which binds pyridoxyl 5'-phosphate); Pseudomonas putida [Roise 1984]
- O-acetylserine 2S,3R, 2R,3R, 2S,3S, 2R,3R; Pseudomonas putida [Badet 1984]
- S-(N-Methylthiocarbamoyl)-D-Cys; Pseudomonas putida [Kimura 1984]
- S-(N-Methylthiocarbamoyl)-L-Cys; Pseudomonas putida [Kimura 1984]
- Zn2+ (inhibition of both activities); Mus musculus [Strisovsky 2003]
- ZnCl2; Pseudomonas putida [Asano 1988]

KM:
- kinetics, Hanes-Woolf plots; Escherichia coli, Bacillus subtilis [Miyamoto 2017]
- model-based calculations suggested that a methanol content of 10% and an acetonitrile content of 20% provide maximum productivity in enzyme membrane reactor (EMR) operations. However product concentrations are decreased in comparison to purely aqueous operation due to decreasing solubility of methionine with increasing organic solvent content.; Pseudomonas putida [Bechtold 2007]
- no activity with N-Succinyl-L-Pro; Geobacillus kaustophilus [Sakai 2006]
- 0.04 mM for N-succinyl-D-phenylalanine; Geobacillus kaustophilus [Pozo-Dengra 2009b]
- 0.12 mM for N-succinyl-L-alanine; Geobacillus kaustophilus [Pozo-Dengra 2009b]
- 0.13 mM for N-succinyl-D-alanine; Geobacillus kaustophilus [Pozo-Dengra 2009b]
- 0.13 mM for N-succinyl-L-phenylalanine; Geobacillus kaustophilus [Pozo-Dengra 2009b]
- 0.42 mM for D-Lys; Pseudomonas putida [Lim 1993]
- 0.55 mM for L-Lys; Pseudomonas putida [Lim 1993]
- 0.8 mM for N-succinyl-L-Phe; Geobacillus kaustophilus [Sakai 2006]
- 0.83 mM for D-Lys; Aeromonas caviae [Inagaki 1987]
- 0.9 mM for L-Orn; Aeromonas caviae [Inagaki 1987]
- 0.9 mM for L-Orn (D-Lys); Aeromonas caviae [Inagaki 1984]
- 0.9 mM for L-Orn (L-Orn); Aeromonas caviae [Inagaki 1984]
- 1 mM for D-Ser; Aeromonas caviae [Inagaki 1987]
- 1 mM for D-Ser (L-Arg); Aeromonas caviae [Inagaki 1984]
- 1 mM for D-Ser (L-Lys); Aeromonas caviae [Inagaki 1984]
- 1.05 mM for L-Lys; Aeromonas caviae [Inagaki 1987]
- 1.2 mM for L-Met; Aeromonas caviae [Inagaki 1987]
- 1.3 mM for N-Succinyl-L-Leu; Geobacillus kaustophilus [Sakai 2006]
- 1.6 mM for D-Met; Aeromonas caviae [Inagaki 1987]
- 1.68 mM for D-Trp (pH 7.0, 80°C); Pyrococcus horikoshii [Kawakami 2017]
- 1.68 mM for D-tryptophan (pH 7.0, 80°C, recombinant enzyme); Pyrococcus horikoshii [Kawakami 2017]
- 101 mM for L-Asn (pure lyophilisates, 35°C, pH 7, Vmax: 5683 micromol/min/g); Pseudomonas putida [Würges 2009]
- 103 mM for D-Asn (pure lyophilisates, 40°C, pH 7, Vmax: 4032 micromol/min/g); Pseudomonas putida [Würges 2009]
- 11.1 mM for D-methionine (10% acetonitril); Pseudomonas putida [Bechtold 2007]
- 11.5 mM for L-methionine (10% acetonitril); Pseudomonas putida [Bechtold 2007]
- 11.9 mM for D-methionine (40% acetonitril); Pseudomonas putida [Bechtold 2007]
- 13.2 mM for D-methionine (20% acetonitril); Pseudomonas putida [Bechtold 2007]
- 13.2 mM for L-methionine (20% acetonitril); Pseudomonas putida [Bechtold 2007]
- 14.5 mM for D-serine (pH 8.0, 37°C, presence of 1 mM ATP, racemization reaction); Mus musculus [Strisovsky 2005]
- 15 mM for L-serine (in 50 mM Tris-HCl buffer, pH 8.5, for Ser reactions, at 30°C); Aplysia californica [Wang 2011]
- 15.8 mM for D-methionine (20% methanol); Pseudomonas putida [Bechtold 2007]
- 150 mM for D-alanine (pH 10.0, 35°C, recombinant His-tagged enzyme); Latilactobacillus sakei [Kato 2018]
- 16 mM for L-serine (in 50 mM Tris-HCl buffer, pH 8.5, for Ser reactions, at 30°C); Aplysia californica [Wang 2011]
- 16.1 mM for L-methionine (40% acetonitril); Pseudomonas putida [Bechtold 2007]
- 169 mM for L-alanine (pH 10.0, 35°C, recombinant His-tagged enzyme); Latilactobacillus sakei [Kato 2018]
- 17 mM for N-acetyl-D-alanine; Geobacillus kaustophilus [Pozo-Dengra 2009b]
- 171 mM for L-homoserine (pH 8.5, 37°C, recombinant enzyme); Escherichia coli [Miyamoto 2017]
- 18 mM for D-Asn (pure lyophilisates, 20°C, pH 7, Vmax: 770 micromol/min/g); Pseudomonas putida [Würges 2009]
- 18 mM for D-Ser; Pseudomonas putida [Asano 1988]
- 18 mM for N-acetyl-D-asparagine; Geobacillus kaustophilus [Pozo-Dengra 2009b]
- 2 mM for N-acetyl-D-tryptophan; Geobacillus kaustophilus [Pozo-Dengra 2009b]
- 2 mM for N-acetyl-L-tryptophan; Geobacillus kaustophilus [Pozo-Dengra 2009b]
- 2 mM for N-carbamoyl-D-methionine; Geobacillus kaustophilus [Pozo-Dengra 2009b]
- 2-3 mM for D-Met (crude lyophilisates, 30°C, pH 7, Vmax: 2075 micromol/min/g); Pseudomonas putida [Würges 2009]
- 2-3 mM for L-Met (crude lyophilisates, 25°C, pH 7, Vmax: 2150 micromol/min/g); Pseudomonas putida [Würges 2009]
- 2-3 mM for N-acetyl-D-phenylalanine; Geobacillus kaustophilus [Pozo-Dengra 2009b]
- 2.23 mM for L-Tyr (pH 7.0, 80°C); Pyrococcus horikoshii [Kawakami 2017]
- 2.23 mM for L-tyrosine (pH 7.0, 80°C, recombinant enzyme); Pyrococcus horikoshii [Kawakami 2017]
- 2.5 mM for L-Lys (D-Lys); Aeromonas caviae [Inagaki 1987]
- 2.5 mM for N-succinyl-L-Val; Geobacillus kaustophilus [Sakai 2006]
- 2.6 mM for N-succinyl-L-Ala; Geobacillus kaustophilus [Sakai 2006]
- 2.6 mM for N-succinyl-L-Tyr; Geobacillus kaustophilus [Sakai 2006]
- 2.77 mM for D-Tyr (pH 7.0, 80°C); Pyrococcus horikoshii [Kawakami 2017]
- 2.77 mM for D-tyrosine (pH 7.0, 80°C, recombinant enzyme); Pyrococcus horikoshii [Kawakami 2017]
- 2.78 mM for D-Phe (pH 7.0, 80°C); Pyrococcus horikoshii [Kawakami 2017]
- 2.78 mM for D-phenylalanine (pH 7.0, 80°C, recombinant enzyme); Pyrococcus horikoshii [Kawakami 2017]
- 20 mM for L-Met (crude lyophilisates, 25°C, pH 8, Vmax: 2951 micromol/min/g); Pseudomonas putida [Würges 2009]
- 22 mM for D-Met (crude lyophilisates, 25°C, pH 7, Vmax: 1892 micromol/min/g); Pseudomonas putida [Würges 2009]
- 22.3 mM for L-methionine (40% methanol); Pseudomonas putida [Bechtold 2007]
- 24.3 mM for D-methionine (40% methanol); Pseudomonas putida [Bechtold 2007]
- 25 mM for D-Met (crude lyophilisates, 20°C, pH 7, Vmax: 1696 micromol/min/g); Pseudomonas putida [Würges 2009]
- 25.1 mM for D-homoserine (pH 8.5, 37°C, recombinant enzyme); Escherichia coli [Miyamoto 2017]
- 25.7 mM for D-Phe; Pseudomonas putida [Asano 1988]
- 26 mM for D-Phe; Pseudomonas putida [Asano 1988]
- 27 mM for N-acetyl-L-asparagine; Geobacillus kaustophilus [Pozo-Dengra 2009b]
- 27.9 mM for L-lysine (pH 8.5, 37°C, recombinant enzyme); Bacillus subtilis [Miyamoto 2017]
- 28 mM for D-Met (crude lyophilisates, 25°C, pH 8, Vmax: 3627 micromol/min/g); Pseudomonas putida [Würges 2009]
- 3 mM for N-succinyl-L-Ser; Geobacillus kaustophilus [Sakai 2006]
- 3.41 mM for L-Val (pH 7.0, 80°C); Pyrococcus horikoshii [Kawakami 2017]
- 3.41 mM for L-valine (pH 7.0, 80°C, recombinant enzyme); Pyrococcus horikoshii [Kawakami 2017]
- 3.6 mM for N-Succinyl-L-Met; Geobacillus kaustophilus [Sakai 2006]
- 3.7 mM for N-succinyl-L-Ile; Geobacillus kaustophilus [Sakai 2006]
- 3.8 mM for L-serine (pH 8.0, 37°C, presence of 1 mM ATP, racemization reaction); Mus musculus [Strisovsky 2005]
- 3.8 mM for N-succinyl-L-His; Geobacillus kaustophilus [Sakai 2006]
- 3.94 mM for L-Ile (pH 7.0, 80°C); Pyrococcus horikoshii [Kawakami 2017]
- 3.94 mM for L-isoleucine (pH 7.0, 80°C, recombinant enzyme); Pyrococcus horikoshii [Kawakami 2017]
- 30 mM for D-Lys; Pseudomonas putida [Soda 1969, Soda 1971]
- 30 mM for D-Met (crude lyophilisates, 35°C, pH 7, Vmax: 2512 micromol/min/g); Pseudomonas putida [Würges 2009]
- 30 mM for L-Asn (pure lyophilisates, 20°C, pH 7, Vmax: 1626 micromol/min/g); Pseudomonas putida [Würges 2009]
- 30 mM for L-Met (crude lyophilisates, 25°C, pH 6, Vmax: 1174 micromol/min/g); Pseudomonas putida [Würges 2009]
- 30 mM for L-Met (crude lyophilisates, 30°C, pH 7, Vmax: 2296 micromol/min/g); Pseudomonas putida [Würges 2009]
- 30 mM for L-serine (pH 8.0, 37°C, racemization reaction); Mus musculus [Strisovsky 2003]
- 31 mM for L-Met (crude lyophilisates, 20°C, pH 7, Vmax: 1889 micromol/min/g); Pseudomonas putida [Würges 2009]
- 31 mM for L-Thr; Pseudomonas putida [Lim 1993]
- 32 mM for D-Met (crude lyophilisates, 40°C, pH 7, Vmax: 2668 micromol/min/g); Pseudomonas putida [Würges 2009]
- 33 mM for L-Leu; Pseudomonas putida [Soda 1969]
- 33 mM for L-Leu (L-2-aminobutyrate); Pseudomonas putida [Soda 1971]
- 35 mM for L-ethionine; Pseudomonas putida [Soda 1971]
- 35 mM for L-Met (crude lyophilisates, 40°C, pH 7, Vmax: 2847 micromol/min/g); Pseudomonas putida [Würges 2009]
- 35.6 mM for D-Ala (pH 7.0, 80°C); Pyrococcus horikoshii [Kawakami 2017]
- 35.6 mM for D-alanine (pH 7.0, 80°C, recombinant enzyme); Pyrococcus horikoshii [Kawakami 2017]
- 36 mM for L-2-aminobutyrate; Pseudomonas putida [Soda 1969]
- 36 mM for L-2-aminobutyrate (L-Ala); Pseudomonas putida [Soda 1971]
- 38 mM for L-Met; Pseudomonas putida [Soda 1969, Soda 1971]
- 39 mM for L-Met (crude lyophilisates, 35°C, pH 7, Vmax: 2833 micromol/min/g); Pseudomonas putida [Würges 2009]
- 4.1 mM for L-methionine (100% aqueous); Pseudomonas putida [Bechtold 2007]
- 4.19 mM for D-Leu (pH 7.0, 80°C); Pyrococcus horikoshii [Kawakami 2017]
- 4.19 mM for D-leucine (pH 7.0, 80°C, recombinant enzyme); Pyrococcus horikoshii [Kawakami 2017]
- 4.28 mM for L-Met (pH 7.0, 80°C); Pyrococcus horikoshii [Kawakami 2017]
- 4.28 mM for L-methionine (pH 7.0, 80°C, recombinant enzyme); Pyrococcus horikoshii [Kawakami 2017]
- 4.8 mM for D-methionine (100% aqueous); Pseudomonas putida [Bechtold 2007]
- 4.95 mM for L-Leu (pH 7.0, 80°C); Pyrococcus horikoshii [Kawakami 2017]
- 4.95 mM for L-leucine (pH 7.0, 80°C, recombinant enzyme); Pyrococcus horikoshii [Kawakami 2017]
- 41 mM for N-acetyl-L-alanine; Geobacillus kaustophilus [Pozo-Dengra 2009b]
- 42 mM for D-Met (crude lyophilisates, 25°C, pH 6, Vmax: 1160 micromol/min/g); Pseudomonas putida [Würges 2009]
- 43 mM for N-acetyl-L-phenylalanine; Geobacillus kaustophilus [Pozo-Dengra 2009b]
- 47 mM for L-Asn (pure lyophilisates, 25°C, pH 7, Vmax: 2427 micromol/min/g); Pseudomonas putida [Würges 2009]
- 49 mM for D-serine (pH 8.0, 37°C, racemization reaction); Mus musculus [Strisovsky 2003]
- 5 mM for N-carbamoyl-L-methionine; Geobacillus kaustophilus [Pozo-Dengra 2009b]
- 5.84 mM for L-Trp (pH 7.0, 80°C); Pyrococcus horikoshii [Kawakami 2017]
- 5.84 mM for L-tryptophan (pH 7.0, 80°C, recombinant enzyme); Pyrococcus horikoshii [Kawakami 2017]
- 50 mM for D-Asn (pure lyophilisates, 25°C, pH 7, Vmax: 1299 micromol/min/g); Pseudomonas putida [Würges 2009]
- 56 mM for L-Ala (pH 7.0, 80°C); Pyrococcus horikoshii [Kawakami 2017]
- 56 mM for L-alanine (pH 7.0, 80°C, recombinant enzyme); Pyrococcus horikoshii [Kawakami 2017]
- 62 mM for D-Asn (pure lyophilisates, 30°C, pH 7, Vmax: 1881 micromol/min/g); Pseudomonas putida [Würges 2009]
- 66 mM for D-Asn (pure lyophilisates, 35°C, pH 7, Vmax: 2585 micromol/min/g); Pseudomonas putida [Würges 2009]
- 69.3 mM for D-Lysine (pH 8.5, 37°C, recombinant enzyme); Bacillus subtilis [Miyamoto 2017]
- 7 mM for L-Ala; Pseudomonas putida [Roise 1984]
- 7 mM for N-acetyl-D-methionine; Geobacillus kaustophilus [Pozo-Dengra 2009b]
- 7.1 mM for N-succinyl-L-Trp; Geobacillus kaustophilus [Sakai 2006]
- 7.4 mM for D-Ala; Pseudomonas putida [Roise 1984]
- 7.8 mM for D-Gln; Pseudomonas putida [Asano 1988]
- 7.8 mM for L-methionine (10% methanol); Pseudomonas putida [Bechtold 2007]
- 7.86 mM for D-Met (pH 7.0, 80°C); Pyrococcus horikoshii [Kawakami 2017]
- 7.86 mM for D-methionine (pH 7.0, 80°C, recombinant enzyme); Pyrococcus horikoshii [Kawakami 2017]
- 76 mM for L-Asn (pure lyophilisates, 30°C, pH 7, Vmax: 3930 micromol/min/g); Pseudomonas putida [Würges 2009]
- 8 mM for L-aspartate (in 50 mM Tris-HCl buffer, pH 8.0, at 30°C); Aplysia californica [Wang 2011]
- 8 mM for N-acetyl-L-methionine; Geobacillus kaustophilus [Pozo-Dengra 2009b]
- 8.23 mM for L-Phe (pH 7.0, 80°C); Pyrococcus horikoshii [Kawakami 2017]
- 8.23 mM for L-phenylalanine (pH 7.0, 80°C, recombinant enzyme); Pyrococcus horikoshii [Kawakami 2017]
- 9 mM for D-methionine (10% methanol); Pseudomonas putida [Bechtold 2007]
- 9.4 mM for L-methionine (20% methanol); Pseudomonas putida [Bechtold 2007]
- 9.5 mM for D-Met; Pseudomonas putida [Asano 1988]
- 9.54 mM for D-Ile (pH 7.0, 80°C); Pyrococcus horikoshii [Kawakami 2017]
- 9.54 mM for D-isoleucine (pH 7.0, 80°C, recombinant enzyme); Pyrococcus horikoshii [Kawakami 2017]
- 9.8 mM for D-Thr; Pseudomonas putida [Lim 1993]
- 9.82 mM for D-Val (pH 7.0, 80°C); Pyrococcus horikoshii [Kawakami 2017]
- 9.82 mM for D-valine (pH 7.0, 80°C, recombinant enzyme); Pyrococcus horikoshii [Kawakami 2017]
- 94 mM for D-Aspartate (in 50 mM Tris-HCl buffer, pH 8.0, at 30°C); Aplysia californica [Wang 2011]
- for N-Succinyl-L-Arg (low specific rotation prevented kinetic analysis); Geobacillus kaustophilus [Sakai 2006]
- for N-Succinyl-L-Asn (low specific rotation prevented kinetic analysis); Geobacillus kaustophilus [Sakai 2006]
- for N-Succinyl-L-Asp (low specific rotation prevented kinetic analysis); Geobacillus kaustophilus [Sakai 2006]
- for N-Succinyl-L-Cys (low specific rotation prevented kinetic analysis); Geobacillus kaustophilus [Sakai 2006]
- for N-Succinyl-L-Gln (low specific rotation prevented kinetic analysis); Geobacillus kaustophilus [Sakai 2006]
- for N-Succinyl-L-Glu (low specific rotation prevented kinetic analysis); Geobacillus kaustophilus [Sakai 2006]
- for N-Succinyl-L-Lys (low specific rotation prevented kinetic analysis); Geobacillus kaustophilus [Sakai 2006]
- for N-Succinyl-L-Thr (low specific rotation prevented kinetic analysis); Geobacillus kaustophilus [Sakai 2006]

Enzyme: EC 5.1.1.10: amino-acid racemase.

References:
[Soda 1969] Soda, K.; Osumi, T. Crystalline amino acid racemase with low substrate specificity (1969), Biochem. Biophys. Res. Commun., 35, 363-368.
[Soda 1971] Soda, K.; Osumi, T. Amino acid racemase (Pseudomonas striata) (1971), Methods Enzymol., 17, 629-636.
[Kimura 1984] Kimura, T.; Esaki, N.; Tanaka, H.; Soda, K. Inactivation of amino acid racemase by S-(N-methylthiocarbamoyl)-D,L-cysteine (1984), Agric. Biol. Chem., 48, 383-388.
[Roise 1984] Roise, D.; Soda, K.; Yagi, T.; Walsh, C.T. Inactivation of the Pseudomonas striata broad specificity amino acid racemase by D and L isomers of beta-substituted alanines: kinetics, stoichiometry, active site peptide, and mechanistic studies (1984), Biochemistry, 23, 5195-5201.
[Badet 1984] Badet, B.; Floss, H.G.; Walsh, C.T. Stereochemical studies of processing of D- and L-isomers of suicide substrates by an amino acid racemase from Pseudomonas striata (1984), J. Chem. Soc. Chem. Commun., 1984, 838-840.
[Inagaki 1987] Inagaki, K.; Tanizawa, K.; Tanaka, H.; Soda, K. Purification and characterization of amino acid racemase with very broad substrate specificity from Aeromonas caviae (1987), Agric. Biol. Chem., 51, 173-180.
[Shen 1983] Shen, S.j.; Floss, H.G.; Kumagai, H.; Yamada, H.; Esaki, N.; Soda, K.; Wasserman, S.A.; Walsh, C. Mechanism of pyridoxal phosphate-dependent enzymatic amino-acid racemization (1983), J. Chem. Soc. Chem. Commun., 1983, 82-83.
[Lim 1993] Lim, Y.H.; Yokoigawa, K.; Esaki, N.; Soda, K. A new amino acid racemase with threonine alpha-epimerase activity from Pseudomonas putida: purification and characterization (1993), J. Bacteriol., 175, 4213-4217.
[Lim 1988] Lim, Y.H.; Yoshimura, T.; Kurokawa, Y.; Esaki, N.; Soda, K. Nonstereospecific transamination catalyzed by pyridoxal phosphate-dependent amino acid racemases of broad substrate specificity (1988), J. Biol. Chem., 273, 4001-4005.
[Asano 1988] Asano, Y.; Endo, K. Amino acid racemase with broad substrate specificity, its properties and use in phenylalanine racemization (1988), Appl. Microbiol. Biotechnol., 29, 523-527.
[Inagaki 1984] Inagaki, K.; Tanizawa, K.; Tanaka, H.; Soda, K. Purification and properties of amino acid racemase from Aeromonas punctata subsp. caviae (1984), Prog. Clin. Biol. Res., 144A, 355-363.
[Adams 1972] Adams, E. Amino acid racemases and epimerases (1972), The Enzymes, 3rd Ed. (Boyer, P. D. , ed. ), 6, 479-507.
[Strisovsky 2005] Strisovsky, K.; Jiraskova, J.; Mikulova, A.; Rulisek, L.; Konvalinka, J. Dual substrate and reaction specificity in mouse serine racemase: identification of high-affinity dicarboxylate substrate and inhibitors and analysis of the beta-eliminase activity (2005), Biochemistry, 44, 13091-13100.
[Strisovsky 2003] Strisovsky, K.; Jiraskova, J.; Barinka, C.; Majer, P.; Rojas, C.; Slusher, B.S.; Konvalinka, J. Mouse brain serine racemase catalyzes specific elimination of L-serine to pyruvate (2003), FEBS Lett., 535, 44-48.
[Foltyn 2005] Foltyn, V.N.; Bendikov, I.; De Miranda, J.; Panizzutti, R.; Dumin, E.; Shleper, M.; Li, P.; Toney, M.D.; Kartvelishvily, E.; Wolosker, H. Serine racemase modulates intracellular D-serine levels through an alpha,beta-elimination activity (2005), J. Biol. Chem., 280, 1754-1763.
[Neidle 2002] Neidle, A.; Dunlop, D.S. Allosteric regulation of mouse brain serine racemase (2002), Neurochem. Res., 27, 1719-1724.
[Nagayoshi 2005] Nagayoshi, C.; Ishibashi, M.; Kita, Y.; Matsuoka, M.; Nishimoto, I.; Tokunaga, M. Expression, refolding and characterization of human brain serine racemase in Escherichia coli with N-terminal His-tag (2005), Protein Pept. Lett., 12, 487-490.
[Kino 2007] Kino, K.; Sato, M.; Yoneyama, M.; Kirimura, K. Synthesis of DL-tryptophan by modified broad specificity amino acid racemase from Pseudomonas putida IFO 12996 (2007), Appl. Microbiol. Biotechnol., 73, 1299-1305.
[Sakai 2006] Sakai, A.; Xiang, D.F.; Xu, C.; Song, L.; Yew, W.S.; Raushel, F.M.; Gerlt, J.A. Evolution of enzymatic activities in the enolase superfamily: N-succinylamino acid racemase and a new pathway for the irreversible conversion of D- to L-amino acids (2006), Biochemistry, 45, 4455-4462.
[Bechtold 2007] Bechtold, M.; Makart, S.; Reiss, R.; Alder, P.; Panke, S. Model-based characterization of an amino acid racemase from Pseudomonas putida DSM 3263 for application in medium-constrained continuous processes (2007), Biotechnol. Bioeng., 98, 812-824.
[Matsui 2009] Matsui, D.; Oikawa, T.; Arakawa, N.; Osumi, S.; Lausberg, F.; Staebler, N.; Freudl, R.; Eggeling, L. A periplasmic, pyridoxal-5-phosphate-dependent amino acid racemase in Pseudomonas taetrolens (2009), Appl. Microbiol. Biotechnol., 83, 1045-1054.
[Pozo-Dengra 2009a] Pozo-Dengra, J.; Martinez-Rodriguez, S.; Contreras, L.M.; Prieto, J.; Andujar-Sanchez, M.; Clemente-Jimenez, J.M.; Las Heras-Vazquez, F.J.; Rodriguez-Vico, F.; Neira, J.L. Structure and conformational stability of a tetrameric thermostable N-succinylamino acid racemase (2009), Biopolymers, 91, 757-772.
[Würges 2009] Würges, K.; Petrusevska, K.; Serci, S.; Wilhelm, S.; Wandrey, C.; Seidel-Morgenstern, A.; Elsner, M.; Lütz, S. Enzyme-assisted physicochemical enantioseparation processes: Part I. Production and characterization of a recombinant amino acid racemase (2009), J. Mol. Catal. B, 58, 10-16.
[Pozo-Dengra 2009b] Pozo-Dengra, J.; Martínez-Gómez, A.; Martínez-Rodríguez, S.; Clemente-Jiménez, J.; Rodríguez-Vico, F.; Heras-Vázquez, F. Racemization study on different N-acetylamino acids by a recombinant N-succinylamino acid racemase from Geobacillus kaustophilus CECT4264 (2009), Process Biochem., 44, 835-841.
[Wang 2011] Wang, L.; Ota, N.; Romanova, E.V.; Sweedler, J.V. A novel pyridoxal 5'-phosphate-dependent amino acid racemase in the Aplysia californica central nervous system (2011), J. Biol. Chem., 286, 13765-13774.
[Kawakami 2015] Kawakami, R.; Ohmori, T.; Sakuraba, H.; Ohshima, T. Identification of a novel amino acid racemase from a hyperthermophilic archaeon Pyrococcus horikoshii OT-3 induced by D-amino acids (2015), Amino Acids, 47, 1579-1587 .
[Kawakami 2017] Kawakami, R.; Sakuraba, H.; Ohmori, T.; Ohshima, T. First characterization of an archaeal amino acid racemase with broad substrate specificity from the hyperthermophile Pyrococcus horikoshii OT-3 (2017), J. Biosci. Bioeng., 124, 23-27 .
[Miyamoto 2017] Miyamoto, T.; Katane, M.; Saitoh, Y.; Sekine, M.; Homma, H. Identification and characterization of novel broad-spectrum amino acid racemases from Escherichia coli and Bacillus subtilis (2017), Amino Acids, 49, 1885-1894 .
[Payoungkiattikun 2015] Payoungkiattikun, W.; Okazaki, S.; Nakano, S.; Ina, A.; H-Kittikun, A.; Asano, Y. In silico identification for alpha-amino-epsilon-caprolactam racemases by using information on the structure and function relationship (2015), Appl. Biochem. Biotechnol., 176, 1303-1314 .
[Wang 2016] Wang, X.; Yang, L.; Cao, W.; Ying, H.; Chen, K.; Ouyang, P. Efficient production of enantiopure D-lysine from L-lysine by a two-enzyme cascade system (2016), Catalysts, 6, 168-178 .
[Kato 2018] Kato, S.; Oikawa, T. A novel bifunctional amino acid racemase with multiple substrate specificity, malY from Lactobacillus sakei LT-13 Genome-based identification and enzymological characterization (2018), Front. Microbiol., 9, 403 .
[Kuan 2018] Kuan, Y.; Thiruvengadam, V.; Lin, J.; Liu, J.; Chen, T.; Wu, H.; Wang, W.; Chen, L. Broad-specificity amino acid racemase, a novel non-antibiotic selectable marker for transgenic plants (2018), Plant Biotechnol. Rep., 12, 27-38 .